hsa-miR-1273h-5p
Homo sapiens, miRTarBase

Content: experimentally tested microRNA to target interactions; genes are those of the organism named

Weak evidence from HITS-CLIP, PMID 19536157 (8):
BTNL3, RBM48, SCAND3, ADCY5, DPYSL5, PGPEP1, ZCCHC24, ZNF503

Weak evidence from HITS-CLIP, PMID 22927820 (2):
SNX27, ZNF674

Weak evidence from HITS-CLIP, PMID 23313552 (89):
ADIPOQ, AGBL5, AGXT2, ANKRD40, ARL10, ASXL2, ATP6AP1, C11orf58, C3, CACNG8, CAMLG, CDH7, CEP104, CLCC1, COX18, DHDDS, DHODH, DSN1, DTD2, EPG5, EVI5, FBXO45, FNDC3B, FNIP1, FOLR1,
FUT2, FYTTD1, GAPVD1, GARIN1A, GEMIN4, GLUL, GOLGA3, GP5, GPBP1, GPKOW, INMT, KIAA1328, LLGL1, MANSC1, MED16, MICOS10, MIER3, MOCS3, MRNIP, MSL2, MYADM, NCMAP, NDUFS5, NUDT7, PIGR,
PJVK, PLLP, PNMA2, PURB, QPCTL, RAB33B, RAB4A, SCNM1, SFT2D2, SIT1, SLC1A5, SLC27A1, SLC60A1, SNRPD3, SPAST, STK38, SYTL3, TACO1, TES, TMEM120B, TMPRSS12, TNFRSF13C, TTC21B, UGGT1, WARS1,
WSB1, YME1L1, ZMYM1, ZNF117, ZNF17, ZNF417, ZNF460, ZNF548, ZNF641, ZNF681, ZNF695, ZNF708, ZNF749, ZYG11A

Weak evidence from HITS-CLIP, PMID 23706177 (21):
SMS, PLEKHB2, BRI3BP, SLC11A2, EXOSC2, F2RL2, COX6B1, PRXL2C, INTS7, ARL8B, KAT7, IKZF3, ITGA3, PHACTR4, PRIM2, EIF4A3, SAR1A, IBA57, DUSP19, ZNF573, TRMT9B

Weak evidence from HITS-CLIP, PMID 23824327 (197):
ABI2, ACAA2, ACAP2, AFG2A, AGAP9, AHR, AKIP1, ANGPT4, ANKFY1, APOBEC3F, AQP6, ARMH3, ARSK, ATF6, ATL3, ATP1B4, ATP6V1A, BPNT1, CAPN7, CAPZB, CBY3, CCDC77, CCL22, CCNF, CD3D,
CDKAL1, CEP43, CEP97, CERT1, CHMP1B, CHORDC1, CLEC7A, CLSTN1, COXFA4P1, CPM, CPSF2, CRCP, CRIPT, CRKL, CRTAP, CSTF1, DESI1, DNAJC10, DNAL1, DOCK7, DSEL, EBNA1BP2, EHD2, ERCC6L2, EXTL3,
FAT3, FBXW8, FOSL2, FRRS1, GCNT4, GGCX, GLP2R, GPC4, HECTD3, HINT1, HOOK3, HSD17B12, IGF1, IGSF6, ING1, ITGB3, KIAA1210, KIF1C, KLHL21, KLHL26, KLLN, LINC00598, LONRF2, LRIG2, LRRC47,
LYSET, MACF1, MARCHF6, MBL2, MCF2L2, MMAB, MOB1B, MRO, MRPS16, MSRB2, MTMR10, MYH9, NANOS1, NAV1, NDUFA7, NHLRC2, NKRF, NPR1, NUDT19, NUP155, NUP43, OSBPL10, OSBPL2, PAPOLA, PAQR5,
PCDHB11, PCNP, PDE7A, PGAM5, PLCE1, PLD6, PLEKHA1, PLEKHH1, PMPCA, POLR2J3, POLR3D, POLR3K, POPDC1, PPEF2, PPM1D, PPM1L, PPTC7, PRECSIT, PRICKLE1, PRRG4, PTRH2, RAB36, RAP2B, RASSF9, RBBP4,
RBMS2, RFTN2, RHOF, RMDN1, RNF24, RPH3AL, RPL7L1, RRAD, SCD5, SCUBE3, SGTB, SLC10A6, SLC16A4, SLC19A3, SLC1A2, SLC25A34, SLC29A4, SLC38A7, SLFN12L, SMAD9, SNRPD1, SNX1, SSR1, SSR3, STK4,
STRIP2, SYNJ2, TASOR, TBC1D19, TESMIN, THAP5, TIAL1, TIMM50, TLN1, TMEM91, TMPRSS11BNL, TMTC1, TNS4, TOR1AIP2, TOX4, TRAF3IP2, TRIM13, TRIM65, TRIM66, TRUB2, TTC39B, TTC9C, UBE2D4, UBXN2B, ULBP3,
UPK3BL1, UQCRQ, WDR55, WDR75, WHAMM, WIZ, WWTR1, XKR4, ZKSCAN3, ZNF124, ZNF264, ZNF280C, ZNF284, ZNF324B, ZNF451, ZNF500, ZNF607, ZNF665, ZNF701, ZNF770, ZNF878, ZSCAN29

Weak evidence from HITS-CLIP, PMID 24906430 (1):
- UBLCP1 (ubiquitin like domain containing CTD phosphatase 1)

Weak evidence from HITS-CLIP, PMID 27418678 (11):
SHISA2 CERS4 MAPKAPK5 RBM43 TRAPPC2 TVP23C NRIP3 RAB21 ARL5C SOX6 MATN3

Weak evidence from PAR-CLIP, PMID 20371350 (17):
ARPC3, DNAH10OS, DNAJC24, ETV3, EXOC8, GCFC2, GPRC5C, HES6, IQSEC3, ONECUT3, PLAGL2, SLC35E2A, SUSD1, TFIP11, TPCN2, TRIB1, ZBTB37

Weak evidence from PAR-CLIP, PMID 21572407 (7):
C19orf47, BMP3, TJAP1, LY6G5B, SPTLC2, TMEM33, KLF8

Weak evidence from PAR-CLIP, PMID 22012620 (5):
- MBOAT2 (membrane bound glycerophospholipid O-acyltransferase 2)
- PHC1 (polyhomeotic homolog 1)
- DYRK2 (dual specificity tyrosine phosphorylation regulated kinase 2)
- RPRD2 (regulation of nuclear pre-mRNA domain containing 2)
- CRIPTO3 (cripto, EGF-CFC family member 3)

Weak evidence from PAR-CLIP, PMID 22100165 (4):
AQR BEST3 RAD51B ZNF491

Weak evidence from PAR-CLIP, PMID 23446348 (41):
ADAMTS4, ALG10B, ARL5B, CEP20, DFFA, DNAH17, DNAJC8, DUSP28, ESCO2, FBXW2, FTO, GHITM, GNG4, IRAK3, LSG1, MED28, METTL14, NCKIPSD, NKAP, NRF1, PDGFRA, PRKAR2A, RAD51, RPP30, RRP7A,
SF3B3, SLC25A45, SUGT1, SUMF2, TMEM11, TMEM167A, TMEM41B, TNRC6A, UBXN2A, XIAP, ZCCHC8, ZFAND4, ZNF250, ZNF70, ZNF703, ZNF860

Weak evidence from PAR-CLIP, PMID 23592263 (98):
ACADL ADA2 ADAR B3GALT5 BAK1 BTF3L4 CES3 CIAPIN1 CLSPN COL5A1 CRISPLD2 CRLF3 CTDNEP1 CTNND1 CYP20A1 CYP2W1 DDX19A DHX40 DISC1 DPH2 DPM2 EPHB2 FADS6 FBXL18 FEM1A
GCDH GIGYF1 HAUS3 HAVCR2 HNRNPUL1 HOXC4 KANSL1 KBTBD12 KHSRP KLHDC8A LAX1 LRRC20 MAT2A MAZ MBD6 MIGA2 MLLT1 MORN4 MPLKIP MRPL12 MYH11 NCOR2 NOA1 OPA3 OTULINL
PDE7B PFKFB3 PGAM4 PGM2L1 PHAX PHF12 PIM3 PITPNA PLXND1 PNPLA6 QDPR RAB2B RARA RBM8A RFT1 SACK1B SCAMP4 SERAC1 SIGLEC14 SIPA1 SLC35F6 SLC7A5 SRRD SSBP2 TANGO2
TBXA2R TLCD2 TM6SF2 TMEM184C TMEM209 TMEM239 TMEM63C TOMM20 TOR2A TSPYL4 TTLL1 TTLL9 UBE2B UST WNT7B XRCC6 YAE1 ZFP69B ZNF317 ZNF394 ZNF490 ZNF557 ZNF584

Weak evidence from PAR-CLIP, PMID 24398324 (3):
KRT8 H2BC5 SNTN

Weak evidence from PAR-CLIP, PMID 26701625 (67):
ADRM1, AGAP1, AHDC1, ALDOA, BCL2L1, BICDL1, C11orf98, C17orf75, CDCP1, CDKN1A, CHST1, CLEC17A, CRY2, CSNK1D, DUSP4, EIF1AD, FAHD1, FURIN, GEN1, GPRC5A, GTF3C1, HMGA1, IP6K1, KCNK5, KDM2A,
KLC2, KLHDC10, KLHL36, MICB, MICOS10-NBL1, MYO18A, MYPN, NACC1, NBL1, NCEH1, NPTXR, NTSR1, PCCB, PEAK1, PELP1, PGAM1, PGBD4, PHC2, PLCD3, PPP2R1A, PSME3, RAB1B, RNF187, RPAP1, SART3,
SETD7, SLC5A5, SMC1A, SPEM1, SUPT7L, TCTN2, TERF1, TGFBR3L, TRMU, TSKU, ULK2, YWHAZ, YY1, ZBTB3, ZNF560, ZNF587, ZNF726

Weak evidence from PAR-CLIP, PMID 27292025 (88):
- ZNF329 (zinc finger protein 329)
- RIF1 (replication timing regulatory factor 1)
- ESF1 (ESF1 nucleolar pre-rRNA processing protein)
- MRPS23 (mitochondrial ribosomal protein S23)
- NOL9 (nucleolar protein 9)
- YES1 (YES proto-oncogene 1, Src family tyrosine kinase)
- DNTTIP2 (deoxynucleotidyltransferase terminal interacting protein 2)
- STX3 (syntaxin 3)
- PRR5-ARHGAP8 (PRR5-ARHGAP8 readthrough)
- PDZD8 (PDZ domain containing 8)
- POTEM (POTE ankyrin domain family member M)
- ZNF790 (zinc finger protein 790)
- GNAI3 (G protein subunit alpha i3)
- MYOM2 (myomesin 2)
- RESF1 (retroelement silencing factor 1)
- IGSF8 (immunoglobulin superfamily member 8)
- FDXACB1 (ferredoxin-fold anticodon binding domain containing 1)
- REEP3 (receptor accessory protein 3)
- RPL18A (ribosomal protein L18a)
- ZNF713 (zinc finger protein 713)
- GINM1 (glycosylated integral membrane protein 1)
- SCO1 (synthesis of cytochrome C oxidase 1)
- TRIM72 (tripartite motif containing 72)
- CDC42EP4 (CDC42 effector protein 4)
- ABCG8 (ATP binding cassette subfamily G member 8)
- POTEG (POTE ankyrin domain family member G)
- STYX (serine/threonine/tyrosine interacting protein)
- YPEL2 (yippee like 2)
- VPS53 (VPS53 subunit of GARP complex)
- NPC1L1 (NPC1 like intracellular cholesterol transporter 1)
- RAB5B (RAB5B, member RAS oncogene family)
- SP140L (SP140 like nuclear body protein)
- RDH10 (retinol dehydrogenase 10)
- PPP1R12B (protein phosphatase 1 regulatory subunit 12B)
- RASA4 (RAS p21 protein activator 4)
- GCNT3 (glucosaminyl (N-acetyl) transferase 3, mucin type)
- TRAPPC2B (trafficking protein particle complex subunit 2B)
- TXNDC16 (thioredoxin domain containing 16)
- FOXK1 (forkhead box K1)
- HEXA (hexosaminidase subunit alpha)
- GNPTG (N-acetylglucosamine-1-phosphate transferase subunit gamma)
- PTK6 (protein tyrosine kinase 6)
- PPFIBP1 (PPFIB scaffold protein 1)
- FAM151B (family with sequence similarity 151 member B)
- S1PR2 (sphingosine-1-phosphate receptor 2)
- CDR1 (cerebellar degeneration related 1)
- SCRG1 (stimulator of chondrogenesis 1)
- CYTH2 (cytohesin 2)
- EEF2K (eukaryotic elongation factor 2 kinase)
- ASPA (aspartoacylase)
- RANBP6 (RAN binding protein 6)
- TRMO (tRNA methyltransferase O)
- TYRO3 (TYRO3 protein tyrosine kinase)
- CNBP (CCHC-type zinc finger nucleic acid binding protein)
- FOXP4 (forkhead box P4)
- XTBD1 (XRN2 binding domain containing 1)
- TMED10 (transmembrane p24 trafficking protein 10)
- USP6NL (USP6 N-terminal like)
- OCIAD2 (OCIA domain containing 2)
- WFDC8 (WAP four-disulfide core domain 8)
- MSMO1 (methylsterol monooxygenase 1)
- FAM241A (family with sequence similarity 241 member A)
- HOMEZ (homeobox and leucine zipper encoding)
- DMKN (dermokine)
- CYP51A1 (cytochrome P450 family 51 subfamily A member 1)
- GIPC1 (GIPC PDZ domain containing family member 1)
- SERTAD1 (SERTA domain containing 1)
- CRPPA (CDP-L-ribitol pyrophosphorylase A)
- TCF23 (transcription factor 23)
- TTL (tubulin tyrosine ligase)
- SPATA2 (spermatogenesis associated 2)
- ZSCAN22 (zinc finger and SCAN domain containing 22)
- NFAT5 (nuclear factor of activated T cells 5)
- MDM2 (MDM2 proto-oncogene)
- PPP1R3G (protein phosphatase 1 regulatory subunit 3G)
- SRSF7 (serine and arginine rich splicing factor 7)
- YWHAB (tyrosine 3-monooxygenase/tryptophan 5-monooxygenase activation protein beta)
- TNNI1 (troponin I1, slow skeletal type)
- BCL10 (BCL10 immune signaling adaptor)
- CGNL1 (cingulin like 1)
- LRRC3C (leucine rich repeat containing 3C)
- PLEKHG3 (pleckstrin homology and RhoGEF domain containing G3)
- INTS13 (integrator complex subunit 13)
- FBXO48 (F-box protein 48)
- BKGD (beta-keto-L-gulonate decarboxylase)
- C6orf132 (chromosome 6 open reading frame 132)
- TGS1 (trimethylguanosine synthase 1)
- SENP5 (SUMO specific peptidase 5)
